Phenindamine (INN)
KEGG drug D08353

Properties:
  Formula: C19H19N
  Exact mass: 261.1518
  Mol weight: 261.3609

Efficacy:
  Antiallergic, H1 receptor antagonist

Targets:
  HRH1

Pathways of the targets:
  Neuroactive ligand-receptor interaction (hsa04080)
  Inflammatory mediator regulation of TRP channels (hsa04750)

Interactions:
  Drug interaction

Class:
  Anti-allergic agent
  DG01557  Histamine receptor antagonist
  DG01482  Histamine receptor H1 antagonist

Classification:
  Anatomical Therapeutic Chemical (ATC) classification > R RESPIRATORY SYSTEM > R06 ANTIHISTAMINES FOR SYSTEMIC USE > R06A ANTIHISTAMINES FOR SYSTEMIC USE > R06AX Other antihistamines for systemic use > R06AX04 Phenindamine
  Drug groups > Anti-allergic agent > DG01557  Histamine receptor antagonist > DG01482  Histamine receptor H1 antagonist > DG01110  Phenindamine
  Target-based classification of drugs > G Protein-coupled receptors > Rhodopsin family > Histamine > HRH1

Comment:
  Same as: C07790
  ATC code: R06AX04
  Chemical structure group: DG01110

Cross-references:
  CAS: 82-88-2
  PubChem: 96025040
  ChEBI: 8065
  LigandBox: D08353
  NIKKAJI: J4.619A
